A human gene variant entry

Variations
  mutations; OmimVar: 601517

Networks
  Spinocerebellar ataxia (nt06462)
  Pathways of neurodegeneration (nt06466)

Diseases
  Spinocerebellar ataxia (SCA) (H00063)

Name of this variant: ATXN2 mutation
KEGG variant 6311v1, Homo sapiens
Type: 
Gene: ATXN2  ataxin-2 isoform 1

References
  Pulst SM. Spinocerebellar Ataxia Type 2 GeneReviews (1993)
